EC 2.7.7.50: mRNA guanylyltransferase (BRENDA) (part 4 of 4)
Reaction: GTP + (5')ppPur-mRNA = diphosphate + G(5')pppPur-mRNA

Purification:
- 1000fold, recombinant from Escherichia coli; Vaccinia virus [Shuman 1990a]
- 2000fold; Triticum aestivum [Keith 1982]
- 231fold; Saccharomyces cerevisiae [Wang 1984]
- 800fold; Saccharomyces cerevisiae [Itoh 1983]
- contains little or no RNA 5'-triphosphatase or methyltransferase activity; Saccharomyces cerevisiae [Wang 1984]
- copurifies with S-adenosylmethionine mRNA (guanine-7)-methyltransferase; Vaccinia virus [Martin 1975a, Monroy 1978a]
- HisTrap column chromatography and Superdex G200 gel filtration; Escherichia coli [Hoefer 2016]
- large scale, to homogeneity, enzyme has mRNA guanylyltransferase activity; Saccharomyces cerevisiae [Itho 1987]
- mutant enzyme C-terminally truncated to residues 1-545; Vaccinia virus [Myette 1996]
- Ni-NTA agarose column chromatography; Lyssavirus rabies [Ogino 2016]
- Ni-NTA column chromatography and Mono S column chromatography; Homo sapiens [Mullen 2017]
- nickel-agarose chromatography; Trypanosoma brucei [Takagi 2007]
- partial; Vaccinia virus, Saccharomyces cerevisiae [Shuman 1990b, Itoh 1983]
- physically associated with mRNA 5'-triphosphatase activity; Saccharomyces cerevisiae [Itoh 1984a, Itoh 1984b, Itoh 1983]
- recombinant from Spodoptera frugiperda cells after infection with baculovirus, to homogeneity; bluetongue virus serotype 10 [Martinez-Costas 1998]
- recombinant from vaccinia virus grown in HeLa cells; Mammalian orthoreovirus 3 [Mao 1991]
- recombinant His-tagged full length enzyme as well as the recombinant His-tagged N-terminal and C-terminal domains from Escherichia coli BL21(DE3); Mus musculus [Ho 1998a]
- recombinant His-tagged wild-type and mutant K177A protein from Bacillus megaterium; Kluyveromyces lactis [Tiggemann 2001]
- recombinant His6-tagged A103R protein from Escherichia coli strain BL21(DE3) by nickel affinity chromatography; Paramecium bursaria Chlorella virus 1 [Souliere 2008]
- recombinant LEF-4 subunit from overexpressing Spodoptera frugiperda cells; Autographa californica nucleopolyhedrovirus [Guarino 1998]
- recombinant protein; Homo sapiens [Picard-Jean 2013]
- recombinant truncated mutant, residues 438-597, His-tagged; Mus musculus [Yue 1997]
- recombinant wild-type and mutant K226A from Trichoplusia ni or Spodoptera frugiperda SF21 cells via baculovirus infection; Mammalian orthoreovirus 3 [Luongo 2000]
- to homogeneity; Saccharomyces cerevisiae [Itoh 1984a]

Application:
- analysis (fluorescence polarization-based assay that monitors displacement of a fluorescently-labeled GTP analog in real time and a secondary orthogonal assay that measures guanylation activity. This platform provides an avenue for identification of potent nsP1 inhibitors); Chikungunya virus [Bullard-Feibelman 2016]
- analysis (valuable in a variety of analytical studies of RNA); Vaccinia virus [Shuman 1982]
- biotechnology (enzyme can be used as a tool for specific 5'-end-labeling of mRNA); Vaccinia virus [Shuman 1982]

Names used:
- RNA 5'-triphosphatase and a RNA guanylyltransferase form a heterodimeric complex; Saccharomyces cerevisiae [Ho 1998b]
- activities associated with vaccinia capping enzyme complex: 1. GTP-RNA guanylyltransferase, 2. RNA (guanine-7)-methyltransferase, 3. RNA triphosphatase, 4. GTP-diphosphate exchange, 5. nucleoside triphosphate phosphorylase; Vaccinia virus [Shuman 1982, Shuman 1990a]
- enzyme is part of the bifunctional capping enzyme, which consists of autonomous and non-overlapping RNA 5'-triphosphatase and a RNA guanylyltransferase domain and activity; Mus musculus, Saccharomyces cerevisiae [Ho 1998a, Ho 1998b]
- mRNA capping apparatus consists of separate triphosphatase and guanylyltransferase components (GlCeg1); Giardia intestinalis, Cyanidioschyzon merolae [Hausmann 2005]
- the capping enzyme complex contains RNA 5'-triphosphatase, RNA guanylyltransferase and pyrophosphatase activities; bluetongue virus serotype 10 [Martinez-Costas 1998]
- A103R; Paramecium bursaria Chlorella virus 1 [Issur 2013]
- A103R protein; Paramecium bursaria Chlorella virus 1 [Souliere 2008]
- cap guanylyltransferase-methyltransferase (bifunctional capping enzyme consisting of an amino-terminal guanylyltransferase domain and a carboxyl-terminal methyltransferase domain); Trypanosoma brucei [Takagi 2007]
- capping enzyme; Saccharomyces cerevisiae, Mus musculus, Homo sapiens, Paramecium bursaria Chlorella virus 1 [Itho 1987, Yue 1997, Hakansson 1998]
- capping enzyme guanylyltransferase; Giardia intestinalis, Cyanidioschyzon merolae [Hausmann 2005]
- Ceg1; Saccharomyces cerevisiae, Schizosaccharomyces pombe [Bougie 2004a, Doamekpor 2014, Takizawa 2013, Bharati 2016, Fujiwara 2019]
- CET1; Saccharomyces cerevisiae [Sen 2017]
- CmCeg1; Cyanidioschyzon merolae [Hausmann 2005]
- D1 protein; Vaccinia virus [Bougie 2004b]
- GDP polyribonucleotidyltransferase; Lyssavirus rabies [Ogino 2016]
- GlCeg1; Giardia intestinalis [Hausmann 2005]
- GTase; Saccharomyces cerevisiae, Schizosaccharomyces pombe, Mus musculus, Homo sapiens [Yamada-Okabe 1998, Doamekpor 2014, Ramanathan 2016, Mullen 2017]
- GTP-RNA guanylyltransferase; Mus musculus [Ramanathan 2016]
- GTP:RNA GTase; Acanthamoeba polyphaga Mimivirus [Benarroch 2008]
- guanylyltransferase; Homo sapiens [Mullen 2017]
- guanylyltransferase mRNA capping; Paramecium bursaria Chlorella virus 1 [Swift 2012]
- HCE; Homo sapiens [Picard-Jean 2013, Mullen 2017]
- L protein (harbors guanosine 5'-triphosphatase and GDP polyribonucleotidyltransferase activities); Lyssavirus rabies [Ogino 2016]
- Mce1; Mus musculus [Ramanathan 2016]
- mRNA capping enzyme; Saccharomyces cerevisiae, Vaccinia virus, Homo sapiens [Fresco 1994, Myette 1996, Sen 2017, Mullen 2017]
- mRNA capping enzyme (activities associated with vaccinia capping enzyme complex: 1. GTP-RNA guanylyltransferase, 2. RNA (guanine-7)-methyltransferase, 3. RNA triphosphatase, 4. GTP-PPi exchange, 5. nucleoside triphosphate phosphorylase); Vaccinia virus [Shuman 1982, Shuman 1990a]
- mRNA capping enzyme (has mRNA guanylyltransferase and RNA 5'-triphosphatase activity); Saccharomyces cerevisiae [Itho 1987, Shibagaki 1992]
- mRNA guanylyl transferase; Paramecium bursaria Chlorella virus 1 [Hakansson 1998]
- mRNA-cap (the enzyme harbors RNA 5'-triphosphatase and mRNA 3'-guanylyltransferase domains); Drosophila melanogaster [Chen 2017]
- mRNA-capping enzyme; Saccharomyces cerevisiae [Bougie 2004a]
- NAD-decapping enzyme; Escherichia coli [Hoefer 2016]
- nsP1; Chikungunya virus [Bullard-Feibelman 2016]
- NudC; Escherichia coli [Hoefer 2016]
- PRNTase; Lyssavirus rabies [Ogino 2016]
- RNA capping enzyme; Banna virus, Paramecium bursaria Chlorella virus 1 [Jaafar 2005, Souliere 2008]
- RNA guanylyltransferase; Paramecium bursaria Chlorella virus 1, Mus musculus [Souliere 2008, Ramanathan 2016]
- TbCgm1; Trypanosoma brucei [Takagi 2007]
- TTM-type RTPase-GTase; Acanthamoeba polyphaga Mimivirus [Benarroch 2008]
- VACWR106; Vaccinia virus [Kyrieleis 2014]
- VP3; Banna virus [Jaafar 2005]

References:
[Martin 1975a] Martin, S.A.; Paoletti, E.; Moss, B. Purification of mRNA guanylyltransferase and mRNA (guanine-7-) methyltransferase from vaccinia virions (1975), J. Biol. Chem., 250, 9322-9329.
[Monroy 1978a] Monroy, G.; Spencer, E.; Hurwitz, J. Purification of mRNA guanylyltransferase from vaccinia virions (1978), J. Biol. Chem., 253, 4481-4489.
[Itho 1987] Itho, N.; Yamada, H.; Kaziro, Y.; Mizumoto, K. Messenger RNA guanylyltransferase from Saccharomyces cerevisiae. Large scale purification, subunit functions, and subcellular localization (1987), J. Biol. Chem., 262, 1989-1995.
[Shibagaki 1992] Shibagaki, Y.; Gilboa, E.; Itho, N.; Yamada, H.; Nagata, S.; Mizumoto, K. mRNA capping enzyme. Isolation and characterization of the gene encoding mRNA guanylytransferase subunit from Saccharomyces cerevisiae (1992), J. Biol. Chem., 267, 9521-9528.
[Shuman 1982] Shuman, S.; Hurwitz, J. Capping enzyme (1982), The Enzymes, 3rd. Ed. (Boyer, P. D. , ed. ), 15, 245-265.
[Shuman 1990a] Shuman, S. Catalytic activity of vaccinia mRNA capping enzyme subunits coexpressed in Escherichia coli (1990), J. Biol. Chem., 265, 11960-11966.
[Shuman 1990b] Shuman, S.; Morham, S.G. Domain structure of vaccinia virus mRNA capping enzyme. Activity of the Mr 95,000 subunit expressed in Escherichia coli (1990), J. Biol. Chem., 265, 11967-11972.
[Itoh 1984a] Itoh, N.; Mizumoto, K.; Kaziro, Y. Messenger RNA guanylyltransferase from Saccharomyces cerevisiae. I. Purification and subunit structure (1984), J. Biol. Chem., 259, 13923-13929.
[Itoh 1984b] Itoh, N.; Mizumoto, K.; Kaziro, Y. Messenger RNA guanlyltransferase from Saccharomyces cerevisiae. II. Catalytic properties (1984), J. Biol. Chem., 259, 13930-13936.
[Wang 1984] Wang, D.; Shatkin, A.J. Synthesis of Gp4N and Gp3N compounds by guanylyltransferase purified from yeast (1984), Nucleic Acids Res., 12, 2303-2315.
[Itoh 1983] Itoh, N.; Mizumoto, K.; Kaziro, Y. Partial purification and characterization of mRNA guanylyltransferase from Saccharomyces cerevisiae (1983), FEBS Lett., 155, 161-166.
[Keith 1982] Keith, J.M.; Venkatesan, S.; Gershowitz, A.; Moss, B. Purification and characterization of the messenger ribonucleic acid capping enzyme GTP:RNA guanylyltransferase from wheat germ (1982), Biochemistry, 21, 327-333.
[Mao 1991] Mao, Z.; Joklik, W.K. Isolation and enzymatic characterization of protein lambda 2, the reovirus guanylyltransferase (1991), Virology, 185, 377-386.
[Fresco 1994] Fresco, L.D.; Buratowski, S. Active site of the mRNA-capping enzyme guanylyltransferase from Saccharomyces cerevisiae: similarity to the nucleotidyl attachment motif of DNA and RNA ligases (1994), Proc. Natl. Acad. Sci. USA, 91, 6624-6628.
[Myette 1996] Myette, J.R.; Niles, E.g. Domain structure of the vaccinia virus mRNA capping enzyme. Expression in Escherichia coli of a subdomain possessing the RNA 5'-triphosphatase and guanylyltransferase activities and a kinetic comparison to the full-size enzyme (1996), J. Biol. Chem., 271, 11936-11944.
[Yue 1997] Yue, Z.; Maldonado, E.; Pillutla, R.; Cho, H.; Reinberg, D.; Shatkin, A.J. Mammalian capping enzyme complements mutant Saccharomyces cerevisiae lacking mRNA guanylyltransferase and selectively binds the elongating form of RNA polymerase II (1997), Proc. Natl. Acad. Sci. USA, 94, 12898-12903.
[Yamada-Okabe 1998] Yamada-Okabe, T.; Mio, T.; Matsui, M.; Kashima, Y.; Arisawa, M.; Yamada-Okabe, H. Isolation and characterization of the Candida albicans gene for mRNA 5'-triphosphatase: association of mRNA 5'-triphosphatase and mRNA 5'-guanylyltransferase activities is essential for the function of mRNA 5'-capping enzyme in vivo (1998), FEBS Lett., 435, 49-54.
[Ho 1998a] Ho, C.K.; Sriskanda, V.; McCracken, S.; Bentley, D.; Schwer, B.; Shuman, S. The guanylyltransferase domain of mammalian mRNA capping enzyme binds to the phosphorylated carboxyl-terminal domain of RNA polymerase II (1998), J. Biol. Chem., 273, 9577-9585.
[Hakansson 1998] Hakansson, K.; Wigley, D.B. Structure of a complex between a cap analog and mRNA guanylyl transferase demonstrates the structural chemistry of RNA capping (1998), Proc. Natl. Acad. Sci. USA, 95, 1505-1510.
[Ho 1998b] Ho, C.K.; Schwer, B.; Shuman, S. Genetic, physical, and functional interactions between the triphosphatase and guanylyltransferase components of the yeast mRNA capping apparatus (1998), Mol. Cell. Biol., 18, 5189-5198.
[Martinez-Costas 1998] Martinez-Costas, J.; Sutton, G.; Ramadevi, N.; Roy, P. Guanylyltransferase and RNA 5'-triphosphatase activities of the purified expressed VP4 protein of bluetongue virus (1998), J. Mol. Biol., 280, 859-866.
[Guarino 1998] Guarino, L.A.; Jin, J.; Dong, W. Guanylyltransferase activity of the LEF-4 subunit of baculovirus RNA polymerase (1998), J. Virol., 72, 10003-10010.
[Luongo 2000] Luongo, C.L.; Reinisch, K.M.; Harrison, S.C.; Nibert, M.L. Identification of the guanylyltransferase region and active site in reovirus mRNA capping protein l2 (2000), J. Biol. Chem., 275, 2804-2810.
[Tiggemann 2001] Tiggemann, M.; Jeske, S.; Larsen, M.; Meinhardt, F. Kluyveromyces lactis cytoplasmic plasmid pGKL2: heterologous expression of Orf3p and proof of guanylyltransferase and mRNA-triphosphatase activities (2001), Yeast, 18, 815-825.
[Bougie 2004a] Bougie, I.; Parent, A.; Bisaillon, M. Thermodynamics of ligand binding by the yeast mRNA-capping enzyme reveals different modes of binding (2004), Biochem. J., 384, 411-420.
[Bougie 2004b] Bougie, I.; Bisaillon, M. The broad spectrum antiviral nucleoside ribavirin as a substrate for a viral RNA capping enzyme (2004), J. Biol. Chem., 279, 22124-22130.
[Hausmann 2005] Hausmann, S.; Altura, M.A.; Witmer, M.; Singer, S.M.; Elmendorf, H.G.; Shuman, S. Yeast-like mRNA capping apparatus in Giardia lamblia (2005), J. Biol. Chem., 280, 12077-12086.
[Jaafar 2005] Jaafar, F.M.; Attoui, H.; Mertens, P.P.C.; de Micco, P.; de Lamballerie, X. Identification and functional analysis of VP3, the guanylyltransferase of Banna virus (genus Seadornavirus, family Reoviridae) (2005), J. Gen. Virol., 86, 1141-1146.
[Takagi 2007] Takagi, Y.; Sindkar, S.; Ekonomidis, D.; Hall, M.P.; Ho, C.K. Trypanosoma brucei encodes a bifunctional capping enzyme essential for cap 4 formation on the spliced leader RNA (2007), J. Biol. Chem., 282, 15995-16005.
[Souliere 2008] Souliere, M.F.; Perreault, J.P.; Bisaillon, M. Kinetic and thermodynamic characterization of the RNA guanylyltransferase reaction (2008), Biochemistry, 47, 3863-3874.
[Benarroch 2008] Benarroch, D.; Smith, P.; Shuman, S. Characterization of a trifunctional mimivirus mRNA capping enzyme and crystal structure of the RNA triphosphatase domain (2008), Structure, 16, 501-512.
[Swift 2012] Swift, R.V.; Ong, C.D.; Amaro, R.E. Magnesium-induced nucleophile activation in the guanylyltransferase mRNA capping enzyme (2012), Biochemistry, 51, 10236-10243.
[Picard-Jean 2013] Picard-Jean, F.; Bougie, I.; Shuto, S.; Bisaillon, M. The immunosuppressive agent mizoribine monophosphate is an inhibitor of the human RNA capping enzyme (2013), PLoS ONE, 8, e54621.
[Doamekpor 2014] Doamekpor, S.K.; Sanchez, A.M.; Schwer, B.; Shuman, S.; Lima, C.D. How an mRNA capping enzyme reads distinct RNA polymerase II and Spt5 CTD phosphorylation codes (2014), Genes Dev., 28, 1323-1336.
[Bullard-Feibelman 2016] Bullard-Feibelman, K.M.; Fuller, B.P.; Geiss, B.J. A sensitive and robust high-throughput screening assay for inhibitors of the Chikungunya virus nsP1 capping enzyme (2016), PLoS ONE, 11, e0158923.
[Issur 2013] Issur, M.; Bougie, I.; Despins, S.; Bisaillon, M. Enzymatic synthesis of RNAs capped with nucleotide analogues reveals the molecular basis for substrate selectivity of RNA capping enzyme: impacts on RNA metabolism (2013), PLoS ONE, 8, e75310.
[Takizawa 2013] Takizawa, N.; Fujiwara, T.; Yamasaki, M.; Saito, A.; Fukao, A.; Nomoto, A.; Mizumoto, K. The essential role for the RNA triphosphatase Cet1p in nuclear import of the mRNA capping enzyme Cet1p-Ceg1p complex of Saccharomyces cerevisiae (2013), PLoS ONE, 8, e78000.
[Bharati 2016] Bharati, A.P.; Singh, N.; Kumar, V.; Kashif, M.; Singh, A.K.; Singh, P.; Singh, S.K.; Siddiqi, M.I.; Tripathi, T.; Akhtar, M.S. The mRNA capping enzyme of Saccharomyces cerevisiae has dual specificity to interact with CTD of RNA Polymerase II (2016), Sci. Rep., 6, 31294.
[Kyrieleis 2014] Kyrieleis, O.J.; Chang, J.; de la Pena, M.; Shuman, S.; Cusack, S. Crystal structure of vaccinia virus mRNA capping enzyme provides insights into the mechanism and evolution of the capping apparatus (2014), Structure, 22, 452-465.
[Sen 2017] Sen, R.; Kaja, A.; Ferdoush, J.; Lahudkar, S.; Barman, P.; Bhaumik, S.R. An mRNA capping enzyme targets FACT to the active gene to enhance the engagement of RNA polymerase II into transcriptional elongation (2017), Mol. Cell. Biol., 37, e00029-17 .
[Hoefer 2016] Hoefer, K.; Li, S.; Abele, F.; Frindert, J.; Schlotthauer, J.; Grawenhoff, J.; Du, J.; Patel, D.; Jaeschke, A. Structure and function of the bacterial decapping enzyme NudC (2016), Nat. Chem. Biol., 12, 730-734 .
[Ramanathan 2016] Ramanathan, A.; Robb, G.; Chan, S. mRNA capping Biological functions and applications (2016), Nucleic Acids Res., 44, 7511-7526 .
[Mullen 2017] Mullen, N.J.; Price, D.H. Hydrogen peroxide yields mechanistic insights into human mRNA capping enzyme function (2017), PLoS ONE, 12, e0186423 .
[Fujiwara 2019] Fujiwara, R.; Damodaren, N.; Wilusz, J.; Murakami, K. The capping enzyme facilitates promoter escape and assembly of a follow-on preinitiation complex for reinitiation (2019), Proc. Natl. Acad. Sci. USA, 116, 22573-22582 .
[Chen 2017] Chen, P.; Zhou, Z.; Yao, X.; Pang, S.; Liu, M.; Jiang, W.; Jiang, J.; Zhang, Q. Capping enzyme mRNA-cap/RNGTT regulates hedgehog pathway activity by antagonizing protein kinase A (2017), Sci. Rep., 7, 2891 .
[Ogino 2016] Ogino, M.; Ito, N.; Sugiyama, M.; Ogino, T. The rabies virus L protein catalyzes mRNA capping with GDP polyribonucleotidyltransferase activity (2016), Viruses, 8, 144 .